Automatic matches of the figure's words to Homo sapiens gene names (unchecked): ITGA6, PTEN, PDK1, PDK2, SMAD2

Caption: Targets of some miRNAs in the PI3K/Akt signaling pathway. There are three main points in this diagram: (1) PI3K receives signals from tyrosine kinases and G protein-coupled receptors. p110 subunits bind to p85 subunits recruited near the plasma membrane, converting PIP2 to PIP3. (2) PIP3 binds to Akt and translocates it to the cell membrane. (3) Akt is activated by phosphorylation of threonine and serine, respectively, with the assistance of PDK1 and PDK2. (4) The targets of action of some miRNAs are also labeled in the figure. The miRNAs involved in this signaling pathway are all antifibrotic miRNAs.
Paper: Advances in the Study of Non-Coding RNA in the Signaling Pathway of Pulmonary Fibrosis. Dengyun Pan, et al. Int J Gen Med. 2024;17:1419-1431. PMC11016256, F2
Pathway figure: Advances in the Study of Non-Coding RNA in the Signaling Pathway of Pulmonary Fibrosis
